Changes in the proteome of sea urchin Paracentrotus lividus coelomocytes in response to LPS injection into the body cavity
Changes in the proteome of sea urchin Paracentrotus lividus coelomocytes in response to LPS injection into the body cavity. Luigi Inguglia, et al. PLoS One. 2020;15(2):e0228893. PMC7030939, F7

Endocytosis pathway as showed by the KEGG database. Proteins in the pathway are depicted by boxes while arrows depict signaling routes. Red stars correspond to modulated proteins, identified by the MS analysis, at 1HPLT (Hours post LPS treatment), blue stars at 3 HPLT, green stars at 6HPLT and yellow stars at 24HPLT.

Possible Homo sapiens genes, matched automatically to the figure's text: LDLR, PML, RHOA, F3, EHD2, AMPH, OTP, CAPZB, VPS35, VPS25, SNAR-E
